MNXR165271: reaction in the MetaNetX namespace

Reaction: (2S)-2-methylbutanoyl-CoA (MNXM1364163) + 2,4-di(2-methyl)butanoyl-3-(5-methyl)hexanoyl-sucrose (MNXM818618) = CoA (MNXM727276) + 2,4,6-tri(2-methyl)butanoyl-3-(5-methyl)hexanoyl-sucrose (MNXM818624)
Mass and charge balanced.
Compounds:
- (2S)-2-methylbutanoyl-CoA (MNXM1364163; chebi:88166), C26H40N7O17P3S, charge -4, SMILES CC[C@H](C)C(=O)SCCNC(=O)CCNC(=O)[C@H](O)C(C)(C)COP(=O)([O-])OP(=O)([O-])OC[C@H]1O[C@@H](N2C=NC3=C2N=CN=C3N)[C@H](O)[C@@H]1OP(=O)([O-])[O-]
- 2,4-di(2-methyl)butanoyl-3-(5-methyl)hexanoyl-sucrose (MNXM818618; metacycM:CPD-20295), C29H50O14, charge 0, SMILES CCC(C)C(=O)O[C@H]1[C@@H](O[C@]2(CO)O[C@H](CO)[C@@H](O)[C@@H]2O)O[C@H](CO)[C@@H](OC(=O)C(C)CC)[C@@H]1OC(=O)CCCC(C)C
- CoA (MNXM727276; chebi:57287), C21H32N7O16P3S, charge -4, SMILES CC(C)(COP(=O)([O-])OP(=O)([O-])OC[C@H]1O[C@@H](N2C=NC3=C2N=CN=C3N)[C@H](O)[C@@H]1OP(=O)([O-])[O-])[C@@H](O)C(=O)NCCC(=O)NCCS
- 2,4,6-tri(2-methyl)butanoyl-3-(5-methyl)hexanoyl-sucrose (MNXM818624; metacycM:CPD-20301), C34H58O15, charge 0, SMILES CCC(C)C(=O)OC[C@H]1O[C@H](O[C@]2(CO)O[C@H](CO)[C@@H](O)[C@@H]2O)[C@H](OC(=O)C(C)CC)[C@@H](OC(=O)CCCC(C)C)[C@@H]1OC(=O)C(C)CC
EC numbers: 2.3.1

The same reaction in each source database:
- MetaCyc RXN18C3-112: 2,4-di(2-methyl)butanoyl-3-(5-methyl)hexanoyl-sucrose + (2S)-2-methylbutanoyl-CoA => 2,4,6-tri(2-methyl)butanoyl-3-(5-methyl)hexanoyl-sucrose + coenzyme A
